Target: GABRA4+GABRB3+GABRG2
Organism: Homo sapiens
Identifier: complex of P18507_P28472_P48169

Regulation collected from pathway and interaction resources:
- GAD1+SLC32A1 complex acts on GABRA4+GABRB3+GABRG2 [CellChatDB, CellPhoneDB; PMID 23038269, 34417930]
- GAD1+SLC6A1 complex acts on GABRA4+GABRB3+GABRG2 [CellChatDB, CellPhoneDB; PMID 23038269, 34417930]
- GAD1+SLC6A11 complex acts on GABRA4+GABRB3+GABRG2 [CellChatDB, CellPhoneDB; PMID 23038269, 34417930]
- GAD1+SLC6A12 complex acts on GABRA4+GABRB3+GABRG2 [CellChatDB, CellPhoneDB; PMID 23038269, 34417930]
- GAD1+SLC6A13 complex acts on GABRA4+GABRB3+GABRG2 [CellChatDB, CellPhoneDB; PMID 23038269, 34417930]
- GAD1+SLC6A6 complex acts on GABRA4+GABRB3+GABRG2 [CellChatDB, CellPhoneDB; PMID 23038269, 34417930]
- GAD1+SLC6A8 complex acts on GABRA4+GABRB3+GABRG2 [CellChatDB, CellPhoneDB; PMID 23038269, 34417930]
- GAD2+SLC32A1 complex acts on GABRA4+GABRB3+GABRG2 [CellChatDB, CellPhoneDB; PMID 23038269, 34417930]
- GAD2+SLC6A1 complex acts on GABRA4+GABRB3+GABRG2 [CellChatDB, CellPhoneDB; PMID 23038269, 34417930]
- GAD2+SLC6A11 complex acts on GABRA4+GABRB3+GABRG2 [CellChatDB, CellPhoneDB; PMID 23038269, 34417930]
- GAD2+SLC6A12 complex acts on GABRA4+GABRB3+GABRG2 [CellChatDB, CellPhoneDB; PMID 23038269, 34417930]
- GAD2+SLC6A13 complex acts on GABRA4+GABRB3+GABRG2 [CellChatDB, CellPhoneDB; PMID 23038269, 34417930]
- GAD2+SLC6A6 complex acts on GABRA4+GABRB3+GABRG2 [CellChatDB, CellPhoneDB; PMID 23038269, 34417930]
- GAD2+SLC6A8 complex acts on GABRA4+GABRB3+GABRG2 [CellChatDB, CellPhoneDB; PMID 23038269, 34417930]

Intercellular roles and location: cell surface, ion channel, plasma membrane, receptor, transmembrane, transporter